hanpo-GEM: Aminoacyl-tRNA biosynthesis
Organism: Ogataea polymorpha
35 reactions and 35 genes.

- ATP + L-alanine + tRNA(Ala) → Ala-tRNA(Ala) + AMP + diphosphate in the cytoplasm. alanyl-tRNA synthetase (EC 6.1.1.7), encoded by Hanpo2_15056. PMID 7761427. KEGG R03038.
- 4-guanidinobutanamide + H2O → 4-guanidinobutanoic acid + ammonium in the cytoplasm. amidase (EC 6.3.5.7), encoded by Hanpo2_10662 or Hanpo2_15123.
- ATP + L-arginine + tRNA(Arg) → AMP + Arg-tRNA(Arg) + diphosphate in the cytoplasm. arginyl-tRNA synthetase (EC 6.1.1.19), encoded by Hanpo2_17452. KEGG R03646.
- ATP + L-arginine + tRNA(Arg) → AMP + Arg-tRNA(Arg) + diphosphate in the mitochondrion. arginyl-tRNA synthetase (EC 6.1.1.19), encoded by Hanpo2_17452. KEGG R03646.
- ATP + L-asparagine + tRNA(Asn) → AMP + Asn-tRNA(Asn) + diphosphate in the cytoplasm. Asparaginyl-tRNA synthetase (EC 6.1.1.22), encoded by Hanpo2_83037. PMID 9605503. KEGG R03648.
- ATP + L-asparagine + tRNA(Asn) → AMP + Asn-tRNA(Asn) + diphosphate in the mitochondrion. asparaginyl-tRNA synthetase, miotchondrial (EC 6.1.1.22), encoded by Hanpo2_9261. PMID 9605503. KEGG R03648.
- ATP + L-aspartate + tRNA(Asp) → AMP + Asp-tRNA(Asp) + diphosphate in the cytoplasm. Aspartyl-tRNA synthetase (EC 6.1.1.12), encoded by Hanpo2_103693. PMID 3902099. KEGG R05577.
- ATP + L-aspartate + tRNA(Asp) → AMP + Asp-tRNA(Asp) + diphosphate in the mitochondrion. Aspartyl-tRNA synthetase (EC 6.1.1.12), encoded by Hanpo2_77218. PMID 2668951. KEGG R05577.
- ATP + L-cysteine + tRNA(Cys) → AMP + Cys-tRNA(Cys) + diphosphate in the cytoplasm. cysteinyl-tRNA synthetase (EC 6.1.1.16), encoded by Hanpo2_84499. PMID 9523015. KEGG R03650.
- ATP + L-glutamine + tRNA(Gln) → AMP + diphosphate + Gln-tRNA(Gln) in the cytoplasm. glutaminyl-tRNA synthetase (EC 6.1.1.18), encoded by Hanpo2_83178 or Hanpo2_89468. PMID 2991203. KEGG R03652.
- ATP + L-glutamate + tRNA(Glu) → AMP + diphosphate + Glu-tRNA(Glu) in the cytoplasm. glutamyl-tRNA synthetase (EC 6.1.1.17), encoded by Hanpo2_89468. KEGG R05578.
- ATP + L-glutamate + tRNA(Glu) → AMP + diphosphate + Glu-tRNA(Glu) in the mitochondrion. glutamyl-tRNA synthetase (EC 6.1.1.17), encoded by Hanpo2_15545. PMID 7607232. KEGG R05578.
- ATP + L-glycine + tRNA(Gly) → AMP + diphosphate + Gly-tRNA(Gly) in the cytoplasm. glycyl-tRNA synthetase (EC 6.1.1.14), encoded by Hanpo2_97061. PMID 10874035. KEGG R03654.
- ATP + L-histidine + tRNA(His) → AMP + diphosphate + His-tRNA(His) in the cytoplasm. histidyl-tRNA synthetase (EC 6.1.1.21), encoded by Hanpo2_76562. PMID 1459448. KEGG R03655.
- ATP + L-histidine + tRNA(His) → AMP + diphosphate + His-tRNA(His) in the mitochondrion. histidyl-tRNA synthetase (EC 6.1.1.21), encoded by Hanpo2_76562. PMID 1459448. KEGG R03655.
- ATP + L-isoleucine + tRNA(Ile) → AMP + diphosphate + Ile-tRNA(Ile) in the cytoplasm. isoleucyl-tRNA synthetase (EC 6.1.1.5), encoded by Hanpo2_77713. PMID 7619074. KEGG R03656.
- ATP + L-isoleucine + tRNA(Ile) → AMP + diphosphate + Ile-tRNA(Ile) in the mitochondrion. isoleucyl-tRNA synthetase (EC 6.1.1.5), encoded by Hanpo2_17385. PMID 7607232. KEGG R03656.
- ATP + L-leucine + tRNA(Leu) → AMP + diphosphate + Leu-tRNA(Leu) in the cytoplasm. leucyl-tRNA synthetase (EC 6.1.1.4), encoded by Hanpo2_92907. PMID 9742237. KEGG R03657.
- ATP + L-leucine + tRNA(Leu) → AMP + diphosphate + Leu-tRNA(Leu) in the mitochondrion. leucyl-tRNA synthetase (EC 6.1.1.4), encoded by Hanpo2_16856. PMID 1990003. KEGG R03657.
- ATP + L-lysine + tRNA(Lys) → AMP + diphosphate + Lys-tRNA(Lys) in the cytoplasm. lysyl-tRNA synthetase (EC 6.1.1.6), encoded by Hanpo2_15935 or Hanpo2_17228. PMID 2903861. KEGG R03658.
- ATP + L-lysine + tRNA(Lys) → AMP + diphosphate + Lys-tRNA(Lys) in the mitochondrion. lysyl-tRNA synthetase (EC 6.1.1.6), encoded by Hanpo2_15935. PMID 2016746. KEGG R03658.
- ATP + L-methionine + tRNA(Met) → AMP + diphosphate + Met-tRNA(Met) in the cytoplasm. methionyl-tRNA synthetase (EC 6.1.1.10), encoded by Hanpo2_84152. PMID 6304034. KEGG R03659.
- ATP + L-methionine + tRNA(Met) → AMP + diphosphate + Met-tRNA(Met) in the mitochondrion. methionyl-tRNA synthetase (EC 6.1.1.10), encoded by Hanpo2_100743. PMID 2645139. KEGG R03659.
- ATP + L-phenylalanine + tRNA(Phe) → AMP + diphosphate + Phe-tRNA(Phe) in the cytoplasm. phenylalanyl-tRNA synthetase (EC 6.1.1.20), encoded by Hanpo2_17557 and Hanpo2_78243. PMID 3049607. KEGG R03660.
- ATP + L-phenylalanine + tRNA(Phe) → AMP + diphosphate + Phe-tRNA(Phe) in the mitochondrion. phenylalanyl-tRNA synthetase (EC 6.1.1.20), encoded by Hanpo2_83433. PMID 3029120. KEGG R03660.
- ATP + L-proline + tRNA(Pro) → AMP + diphosphate + H+ + Pro-tRNA(Pro) in the cytoplasm. prolyl-tRNA synthetase (EC 6.1.1.15), encoded by Hanpo2_101483. KEGG R03661.
- ATP + L-serine + tRNA(Ser) → AMP + diphosphate + Ser-tRNA(Ser) in the cytoplasm. seryl-tRNA synthetase (EC 6.1.1.11), encoded by Hanpo2_16933 or Hanpo2_89277. PMID 3031581. KEGG R03662.
- ATP + L-threonine + tRNA(Thr) → AMP + diphosphate + Thr-tRNA(Thr) in the cytoplasm. threonyl-tRNA synthetase (EC 6.1.1.3), encoded by Hanpo2_16768 or Hanpo2_88455. PMID 2995918. KEGG R03663.
- ATP + L-threonine + tRNA(Thr) → AMP + diphosphate + Thr-tRNA(Thr) in the mitochondrion. threonyl-tRNA synthetase (EC 6.1.1.3), encoded by Hanpo2_16768 or Hanpo2_88455. PMID 2999113. KEGG R03663.
- ATP + L-tryptophan + tRNA(Trp) → AMP + diphosphate + Trp-tRNA(Trp) in the cytoplasm. tryptophanyl-tRNA synthetase (EC 6.1.1.2), encoded by Hanpo2_94663. PMID 9046085. KEGG R03664.
- ATP + L-tryptophan + tRNA(Trp) → AMP + diphosphate + Trp-tRNA(Trp) in the mitochondrion. tryptophanyl-tRNA synthetase (EC 6.1.1.2), encoded by Hanpo2_99128. PMID 2999114. KEGG R03664.
- ATP + L-tyrosine + tRNA(Tyr) → AMP + diphosphate + Tyr-tRNA(Tyr) in the cytoplasm. tyrosyl-tRNA synthetase (EC 6.1.1.1), encoded by Hanpo2_76106. PMID 8509419. KEGG R02918.
- ATP + L-tyrosine + tRNA(Tyr) → AMP + diphosphate + Tyr-tRNA(Tyr) in the mitochondrion. tyrosyl-tRNA synthetase (EC 6.1.1.1), encoded by Hanpo2_17116. PMID 3315228. KEGG R02918.
- ATP + L-valine + tRNA(Val) → AMP + diphosphate + Val-tRNA(Val) in the cytoplasm. valyl-tRNA synthetase (EC 6.1.1.9), encoded by Hanpo2_15741. PMID 3294828. KEGG R03665.
- ATP + L-valine + tRNA(Val) → AMP + diphosphate + Val-tRNA(Val) in the mitochondrion. valyl-tRNA synthetase (EC 6.1.1.9), encoded by Hanpo2_15741. PMID 3294828. KEGG R03665.

Genes: Hanpo2_15056, Hanpo2_10662, Hanpo2_15123, Hanpo2_17452, Hanpo2_83037, Hanpo2_9261, Hanpo2_103693, Hanpo2_77218, Hanpo2_84499, Hanpo2_83178, Hanpo2_89468, Hanpo2_15545, Hanpo2_97061, Hanpo2_76562, Hanpo2_77713, Hanpo2_17385, Hanpo2_92907, Hanpo2_16856, Hanpo2_15935, Hanpo2_17228, Hanpo2_84152, Hanpo2_100743, Hanpo2_17557, Hanpo2_78243, Hanpo2_83433, Hanpo2_101483, Hanpo2_16933, Hanpo2_89277, Hanpo2_16768, Hanpo2_88455, Hanpo2_94663, Hanpo2_99128, Hanpo2_76106, Hanpo2_17116, Hanpo2_15741